MNXR197565: 3,3'-bipyridine-2,2',5,5',6,6'-hexol:NADP+ 11-oxidoreductase

Reaction: Blue pigment (MNXM1372590) + H(+) (MNXM1) + NADPH (MNXM738702) = NADP(+) (MNXM5) + 3,3'-bipyridine-2,2',5,5',6,6'-hexol (MNXM97073)
Mass and charge balanced.
Compounds:
- Blue pigment (MNXM1372590; seedM:cpd14873), C10H6N2O6, charge 0, SMILES O=C1C/C(=C2/CC(=O)C(=O)NC2=O)C(=O)NC1=O
- H(+) (MNXM1; mnx:PROTON), H, charge 1, SMILES [H+]
- NADPH (MNXM738702; chebi:57783), C21H26N7O17P3, charge -4, SMILES NC(=O)C1=CN([C@@H]2O[C@H](COP(=O)([O-])OP(=O)([O-])OC[C@H]3O[C@@H](N4C=NC5=C4N=CN=C5N)[C@H](OP(=O)([O-])[O-])[C@@H]3O)[C@@H](O)[C@H]2O)C=CC1
- NADP(+) (MNXM5; chebi:58349), C21H25N7O17P3, charge -3, SMILES NC(=O)C1=CC=C[N+]([C@@H]2O[C@H](COP(=O)([O-])OP(=O)([O-])OC[C@H]3O[C@@H](N4C=NC5=C4N=CN=C5N)[C@H](OP(=O)([O-])[O-])[C@@H]3O)[C@@H](O)[C@H]2O)=C1
- 3,3'-bipyridine-2,2',5,5',6,6'-hexol (MNXM97073; chebi:64999), C10H8N2O6, charge 0, SMILES OC1=NC(O)=C(O)C=C1C1=CC(O)=C(O)N=C1O

The same reaction in each source database:
- ModelSEED rxn40026 (3,3'-bipyridine-2,2',5,5',6,6'-hexol:NADP+ 11-oxidoreductase): NADP + 3,3'-bipyridine-2,2',5,5',6,6'-hexol = NADPH + 3 H+ + Blue pigment
